Ube4a (MGI:MGI:2154580)
Organism: Mus musculus
Type: Gene Ontology causal activity model

Annotated activities:
- Ube4a acts causally upstream of or within protein polyubiquitination [PMID 11435423]
- Ube4a has ubiquitin protein ligase activity [PMID 11435423]
- Ube4a has ubiquitin-ubiquitin ligase activity [PMID 11435423]
Other statements:
- Ube4a (located in cytoplasm) [PMID 11435423]